A mathematical model

Compartments: default (size 1); Plasma_venous (size 1); Plasma_arterial (size 1); Lung (size 1); Bone (size 1); Heart (size 1); Liver_blood (size 1); Kidney (size 1); Intestine (size 1); Spleen (size 1); Thymus (size 1); Stomach (size 1); Rest-of-body (size 1); Liver_cells (size 1); Brain (size 1); Gonads_cells (size 1); Skin (size 1); Muscle (size 1); Adipose (size 1); Dose_IV (size 1); Pancreas (size 1); Dose_oral (size 1); Gonads_blood (size 1)

Species
- CLEH [default]: symbol s39; initial 0; fixed
- E13S [default]: symbol E13S_default; initial 0; fixed
- E217BG [default]: symbol E217BG_default; initial 0; fixed
- Faeces [default]: initial 1
- count [default]: initial 3001
- default [default]: symbol default_0; initial -2999
- E2 [Plasma_venous]: symbol s16; initial 0.0209437
- SHBG [Plasma_venous]: symbol s18; initial 39.4492
- Albumin [Plasma_venous]: symbol s19; initial 499999
- E2-SHBG [Plasma_venous]: symbol s32; initial 0.550809
- E2-Albumin [Plasma_venous]: symbol s33; initial 0.615992
- E2 [Plasma_arterial]: symbol s15; initial 0.0203212
- SHBG [Plasma_arterial]: symbol s17; initial 39.4653
- Albumin [Plasma_arterial]: symbol s20; initial 499999
- E2-SHBG [Plasma_arterial]: symbol s21; initial 0.534655
- E2-Albumin [Plasma_arterial]: symbol s29; initial 0.597681
- E2 [Lung]: symbol s1; initial 0.0209437
- E2 [Bone]: symbol s3; initial 0.0203212
- E2 [Heart]: symbol s5; initial 0.0203212
- E2 [Liver_blood]: symbol s8; initial 0.0126847
- E217BG [Liver_blood]: symbol E217BG_Liver_blood; initial 0; fixed
- E2 [Kidney]: symbol s9; initial 0.0194968
- E2 [Intestine]: symbol s10; initial 0.0203212
- E2 [Spleen]: symbol s11; initial 0.0203212
- E2 [Thymus]: symbol s12; initial 0.0203212
- E2 [Stomach]: symbol s13; initial 0.0203212
- E2 [Rest-of-body]: symbol E2_Rest_of_body; initial 0.0203212
- E2 [Liver_cells]: symbol E2_Liver_cells; initial 4.42688e-06
- ER [Liver_cells]: symbol ER_Liver_cells; initial 45.9992
- ER-E2 [Liver_cells]: symbol ER_E2_Liver_cells; initial 0.000814531
- E13S [Liver_cells]: symbol E13S_Liver_cells; initial 2.47335e-08
- E217BG [Liver_cells]: symbol E217BG_Liver_cells; initial 2.4999e-08
- COMT [Liver_cells]: initial 596; fixed
- UGT1A3 [Liver_cells]: initial 2684; fixed
- UGT1A1 [Liver_cells]: initial 1980; fixed
- HSD17B1 [Liver_cells]: initial 541; fixed
- UGT2B7 [Liver_cells]: initial 17959; fixed
- SULT1E1 [Liver_cells]: initial 2932; fixed
- HSD17B2 [Liver_cells]: initial 1435; fixed
- CYP1A2 [Liver_cells]: initial 13878; fixed
- E2-NSB [Liver_cells]: symbol E2_NSB; initial 2.51633e-06
- NSB [Liver_cells]: initial 13.5
- E23G [Liver_cells]: initial 0; fixed
- 4OHE2 [Liver_cells]: symbol _4OHE2; initial 2.48362e-05
- 4MeE2 [Liver_cells]: symbol _4MeE2; initial 0; fixed
- 2OHE2 [Liver_cells]: symbol _2OHE2; initial 0.000918302
- 2MeE2 [Liver_cells]: symbol _2MeE2; initial 0; fixed
- E23S [Liver_cells]: initial 0; fixed
- 16aOHE2 [Liver_cells]: symbol _16aOHE2; initial 0; fixed
- E1 [Liver_cells]: initial 1.39374e-08
- E13G [Liver_cells]: initial 0; fixed
- 4OHE1 [Liver_cells]: symbol _4OHE1; initial 3.14143e-07
- 4MeE1 [Liver_cells]: symbol _4MeE1; initial 0; fixed
- 2OHE1 [Liver_cells]: symbol _2OHE1; initial 3.56059e-07
- 2MeE1 [Liver_cells]: symbol _2MeE1; initial 0; fixed
- 16aOHE1 [Liver_cells]: symbol _16aOHE1; initial 0; fixed
- MRP3 [Liver_cells]: initial 362; fixed
- MRP4 [Liver_cells]: initial 100; fixed
- ABCG2 [Liver_cells]: initial 83; fixed
- MRP2 [Liver_cells]: initial 153; fixed
- MDR1 [Liver_cells]: initial 223; fixed
- E2 [Brain]: symbol E2_Brain; initial 0.0203212
- E2 [Gonads_cells]: symbol E2_Gonads_cells; initial 45.6778
- CYP3A4 [Gonads_cells]: initial 10219; fixed
- Biosynthesis [Gonads_cells]: initial 1; fixed
- ER [Gonads_cells]: symbol ER_Gonads_cells; initial 0.762066
- ER-E2 [Gonads_cells]: symbol ER_E2_Gonads_cells; initial 139.238
- E2 [Skin]: symbol E2_Skin; initial 0.0203212
- SULT2A1 [Skin]: initial 64067; fixed
- E2 [Muscle]: symbol E2_Muscle; initial 0.0203212
- E2 [Adipose]: symbol E2_Adipose; initial 0.0203212
- E2 [Dose_IV]: symbol E2_Dose_IV; initial 1101
- E2 [Pancreas]: symbol E2_Pancreas; initial 0.0203212
- E2 [Dose_oral]: symbol E2_Dose_oral; initial 0
- E2 [Gonads_blood]: symbol E2_Gonads_blood; initial 4.56578

Reactions
1. Artery: SHBG binding: E2 [Plasma_arterial] + SHBG [Plasma_arterial] <=> E2-SHBG [Plasma_arterial]
   rate = c2 * PBPK__Heterodimerisation(s15, s17, Kon, s21, koff)
   with Kon = 3600, koff = 5400
2. Artery: Albumin binding: E2 [Plasma_arterial] + Albumin [Plasma_arterial] <=> E2-Albumin [Plasma_arterial]
   rate = c2 * PBPK__Heterodimerisation(s15, s20, Kon, s29, koff)
   with Kon = 3600, koff = 6.12e+07
3. Venous: SHBG binding: E2 [Plasma_venous] + SHBG [Plasma_venous] <=> E2-SHBG [Plasma_venous]
   rate = c1 * PBPK__Heterodimerisation(s16, s18, Kon, s32, koff)
   with Kon = 3600, koff = 5400
4. Venous: Albumin binding: E2 [Plasma_venous] + Albumin [Plasma_venous] <=> E2-Albumin [Plasma_venous]
   rate = c1 * PBPK__Heterodimerisation(s16, s19, Kon, s33, koff)
   with Kon = 3600, koff = 6.12e+07
5. Lung: Input from venous: E2 [Plasma_venous] => E2 [Lung]
   rate = PBPK__blood____tissue(Blood_flow_lung, s16, Volume_lung)
6. Lung: Exit to artery: E2 [Lung] => E2 [Plasma_arterial]
   rate = PBPK__tissue____blood(Blood_flow_lung, s1, Kp, Blood_plasma_ratio, Volume_lung)
   with Kp = 1
7. Adipose: Input from artery: E2 [Plasma_arterial] => E2 [Adipose]
   rate = PBPK__blood____tissue(Blood_flow_adipose, s15, Volume_adipose)
8. Adipose: Exit to venous: E2 [Adipose] => E2 [Plasma_venous]
   rate = PBPK__tissue____blood(Blood_flow_adipose, E2_Adipose, Kp, Blood_plasma_ratio, Volume_adipose)
   with Kp = 1
9. Bone: Input from artery: E2 [Plasma_arterial] => E2 [Bone]
   rate = PBPK__blood____tissue(Blood_flow_bone, s15, Volume_bone)
10. Bone: Exit to venous : E2 [Bone] => E2 [Plasma_venous]
   rate = PBPK__tissue____blood(Blood_flow_bone, s3, Kp, Blood_plasma_ratio, Volume_bone)
   with Kp = 1
11. Brain: Input from artery: E2 [Plasma_arterial] => E2 [Brain]
   rate = PBPK__blood____tissue(Blood_flow_brain, s15, Volume_brain)
12. Brain: Exit to venous: E2 [Brain] => E2 [Plasma_venous]
   rate = PBPK__tissue____blood(Blood_flow_brain, E2_Brain, Kp, Blood_plasma_ratio, Volume_brain)
   with Kp = 1
13. Heart: Input from artery: E2 [Plasma_arterial] => E2 [Heart]
   rate = PBPK__blood____tissue(Blood_flow_heart, s15, Volume_heart)
14. Heart: Exit to venous: E2 [Heart] => E2 [Plasma_venous]
   rate = PBPK__tissue____blood(Blood_flow_heart, s5, Kp, Blood_plasma_ratio, Volume_heart)
   with Kp = 1
15. Muscle: Input from artery: E2 [Plasma_arterial] => E2 [Muscle]
   rate = PBPK__blood____tissue(Blood_flow_muscle, s15, Volume_muscle)
16. Muscle: Exit to venous: E2 [Muscle] => E2 [Plasma_venous]
   rate = PBPK__tissue____blood(Blood_flow_muscle, E2_Muscle, Kp, Blood_plasma_ratio, Volume_muscle)
   with Kp = 1
17. Skin: Input from artery: E2 [Plasma_arterial] => E2 [Skin]
   rate = PBPK__blood____tissue(Blood_flow_skin, s15, Volume_skin)
18. Skin: Exit to venous: E2 [Skin] => E2 [Plasma_venous]
   rate = PBPK__tissue____blood(Blood_flow_skin, E2_Skin, Kp, Blood_plasma_ratio, Volume_skin)
   with Kp = 1
19. Intestine: Input fron artery: E2 [Plasma_arterial] => E2 [Intestine]
   rate = PBPK__blood____tissue(Blood_flow_intestine, s15, Volume_Intestine)
20. Liver: Input from Intestine: E2 [Intestine] => E2 [Liver_blood]
   rate = PBPK__tissue____blood(Blood_flow_intestine, s10, Kp, Blood_plasma_ratio, Volume_Intestine)
   with Kp = 1
21. Liver: Exit to venous: E2 [Liver_blood] => E2 [Plasma_venous]
   rate = PBPK__tissue____blood(Blood_flow_liver__venous, s8, Kp, Blood_plasma_ratio, Volume_liver_cells)
   with Kp = 1
22. Liver: Input from artery: E2 [Plasma_arterial] => E2 [Liver_blood]
   rate = PBPK__blood____tissue(Blood_flow_liver__artery, s15, Volume_liver_cells)
23. Spleen: Input from artery: E2 [Plasma_arterial] => E2 [Spleen]
   rate = PBPK__blood____tissue(Blood_flow_spleen, s15, Volume_spleen)
24. Liver: Input from spleen: E2 [Spleen] => E2 [Liver_blood]
   rate = PBPK__tissue____blood(Blood_flow_spleen, s11, Kp, Blood_plasma_ratio, Volume_spleen)
   with Kp = 1
25. Kidney: Input from artery: E2 [Plasma_arterial] => E2 [Kidney]
   rate = PBPK__blood____tissue(Blood_flow_kidney, s15, Volume_kidney)
26. Kidney: Exit to venous: E2 [Kidney] => E2 [Plasma_venous]
   rate = PBPK__tissue____blood(Blood_flow_kidney, s9, Kp, Blood_plasma_ratio, Volume_kidney)
   with Kp = 1
27. Thymus: Input from artery: E2 [Plasma_arterial] => E2 [Thymus]
   rate = PBPK__blood____tissue(Blood_flow_thymus, s15, Volume_thymus)
28. Gonads: Input from artery: E2 [Plasma_arterial] => E2 [Gonads_blood]
   rate = PBPK__blood____tissue(Blood_flow_gonads, s15, Volume_gonads)
29. Gonads: Exit to venous: E2 [Gonads_blood] => E2 [Plasma_venous]
   rate = PBPK__tissue____blood(Blood_flow_gonads, E2_Gonads_blood, Kp, Blood_plasma_ratio, Volume_gonads)
   with Kp = 1
30. Thymus: Exit to venous: E2 [Thymus] => E2 [Plasma_venous]
   rate = PBPK__tissue____blood(Blood_flow_thymus, s12, Kp, Blood_plasma_ratio, Volume_thymus)
   with Kp = 1
31. CLeh: E2 [Kidney] => CLEH [default]
   rate = k1 * s9
   with k1 = 5
32. Liver: Binding, ER binding: ER [Liver_cells] + E2 [Liver_cells] <=> ER-E2 [Liver_cells]
   rate = Liver_cells * PBPK__Heterodimerisation(ER_Liver_cells, E2_Liver_cells, Kon, ER_E2_Liver_cells, koff)
   with Kon = 3600, koff = 900
33. Stomach: Input from artery: E2 [Plasma_arterial] <=> E2 [Stomach]
   rate = PBPK__blood____tissue(Blood_flow_stomach, s15, Volume_stomach)
34. Gonads: E2 Biosynthesis: Biosynthesis [Gonads_cells] => E2 [Gonads_cells]
   rate = Gonads_cells * k1 * Biosynthesis
   with k1 = 2
35. Dose_IV bolus: E2 [Dose_IV] => E2 [Plasma_venous]
   rate = k1 * E2_Dose_IV
   with k1 = 250
36. Liver: Input from Stomach: E2 [Stomach] => E2 [Liver_blood]
   rate = PBPK__tissue____blood(Blood_flow_stomach, s13, Kp, Blood_plasma_ratio, Volume_stomach)
   with Kp = 1
37. Liver: Input from pancreas: E2 [Pancreas] => E2 [Liver_blood]
   rate = PBPK__tissue____blood(Blood_flow_pancreas, E2_Pancreas, Kp, Blood_plasma_ratio, Volume_pancreas)
   with Kp = 1
38. Pancreas: Input from artery: E2 [Plasma_arterial] => E2 [Pancreas]
   rate = PBPK__blood____tissue(Blood_flow_pancreas, s15, Volume_pancreas)
39. Rest of Body: Input from artery: E2 [Plasma_arterial] => E2 [Rest-of-body]
   rate = PBPK__blood____tissue(Blood_flow_Rest_of_body, s15, Volume_rest_of_body)
40. Rest-of-body: Exit to venous: E2 [Rest-of-body] => E2 [Plasma_venous]
   rate = PBPK__tissue____blood(Blood_flow_Rest_of_body, E2_Rest_of_body, Kp, Blood_plasma_ratio, Volume_rest_of_body)
   with Kp = 1
41. Liver: Transport, E13S {hep} -> {bile}; ABCG2: E13S [Liver_cells] => E13S [default]
   modifier: ABCG2 [Liver_cells] (raises the rate)
   rate = MM_with_Kcat(E13S_Liver_cells, ABCG2, Kcat, km)
   with Kcat = 8.46e+06, km = 17000
42. Liver: Transport, E217BG{hep} -> {Liver_blood}; MRP4: E217BG [Liver_cells] => E217BG [Liver_blood]
   modifier: MRP4 [Liver_cells] (raises the rate)
   rate = MM_with_Kcat(E217BG_Liver_cells, MRP4, Kcat, km)
   with Kcat = 305035, km = 30000
43. Liver: Transport, E217BG{hep} -> {Liver_blood}; MRP3: E217BG [Liver_cells] => E217BG [Liver_blood]
   modifier: MRP3 [Liver_cells] (raises the rate)
   rate = MM_with_Kcat(E217BG_Liver_cells, MRP3, Kcat, km)
   with Kcat = 62976, km = 26000
44. Liver: Transport, E217BG{hep} -> {bile}; MRP2: E217BG [Liver_cells] => E217BG [default]
   modifier: MRP2 [Liver_cells] (raises the rate)
   rate = MM_with_Kcat(E217BG_Liver_cells, MRP2, Kcat, km)
   with Kcat = 1.9e+07, km = 98000
45. Liver: Transport, E217BG{hep} -> {bile}; MDR1: E217BG [Liver_cells] => E217BG [default]
   modifier: MDR1 [Liver_cells] (raises the rate)
   rate = MM_with_Kcat(E217BG_Liver_cells, MDR1, Kcat, km)
   with Kcat = 61981, km = 62000
46. Liver: Transport, E217BG{hep} -> {bile}; ABCG2: E217BG [Liver_cells] => E217BG [default]
   modifier: ABCG2 [Liver_cells] (raises the rate)
   rate = MM_with_Kcat(E217BG_Liver_cells, ABCG2, Kcat, km)
   with Kcat = 372417, km = 44200
47. Liver: Transport, E2{Liver_blood} = {hep}: E2 [Liver_blood] <=> E2 [Liver_cells]
   rate = k1 * s8 - k2 * E2_Liver_cells
   with k1 = 150, k2 = 41.7
48. Liver: Binding, NSB binding: E2 [Liver_cells] + NSB [Liver_cells] <=> E2-NSB [Liver_cells]
   rate = Liver_cells * (k1 * E2_Liver_cells * NSB - k2 * E2_NSB)
   with k1 = 3600, k2 = 85500
49. Liver: Metabolism, E2 -> E23G; UGT1A1: E2 [Liver_cells] => E23G [Liver_cells]
   modifier: UGT1A1 [Liver_cells] (raises the rate)
   rate = Liver_cells * MM_with_Kcat(E2_Liver_cells, UGT1A1, Kcat, km)
   with Kcat = 470.6, km = 23000
50. Liver: Metabolism, E2 -> E23G; UGT1A3: E2 [Liver_cells] => E23G [Liver_cells]
   modifier: UGT1A3 [Liver_cells] (raises the rate)
   rate = Liver_cells * MM_with_Kcat(E2_Liver_cells, UGT1A3, Kcat, km)
   with Kcat = 145.5, km = 47000
51. Liver: Metabolism, E2 -> 4OHE2; CYP3A4: E2 [Liver_cells] => 4OHE2 [Liver_cells]
   modifier: CYP3A4 [Gonads_cells] (raises the rate)
   rate = Liver_cells * MM_with_Kcat(E2_Liver_cells, CYP3A4, Kcat, km)
   with Kcat = 18, km = 111000
52. Liver: Metabolism, E2 -> 4OHE2; CYP1A2: E2 [Liver_cells] => 4OHE2 [Liver_cells]
   modifier: CYP1A2 [Liver_cells] (raises the rate)
   rate = Liver_cells * MM_with_Kcat(E2_Liver_cells, CYP1A2, Kcat, km)
   with Kcat = 54, km = 28000
53. Liver: Metabolism, 4OHE2 -> 4MeE2; COMT: 4OHE2 [Liver_cells] => 4MeE2 [Liver_cells]
   modifier: COMT [Liver_cells] (raises the rate)
   rate = Liver_cells * MM_with_Kcat(_4OHE2, COMT, Kcat, km)
   with Kcat = 204, km = 24000
54. Liver: Metabolism, E2 -> E217BG; UGT1A1: E2 [Liver_cells] => E217BG [Liver_cells]
   modifier: UGT1A1 [Liver_cells] (raises the rate)
   rate = Liver_cells * MM_with_Kcat(E2_Liver_cells, UGT1A1, Kcat, km)
   with Kcat = 212.5, km = 35000
55. Liver: Metabolism, E2 -> E217BG; UGT1A3: E2 [Liver_cells] => E217BG [Liver_cells]
   modifier: UGT1A3 [Liver_cells] (raises the rate)
   rate = Liver_cells * MM_with_Kcat(E2_Liver_cells, UGT1A3, Kcat, km)
   with Kcat = 48.5, km = 35000
56. Liver: Metabolism, E2 -> E217BG; UGT2B7: E2 [Liver_cells] => E217BG [Liver_cells]
   modifier: UGT2B7 [Liver_cells] (raises the rate)
   rate = Liver_cells * MM_with_Kcat(E2_Liver_cells, UGT2B7, Kcat, km)
   with Kcat = 102.7, km = 11000
57. Liver: Metabolism, E2 -> 2OHE2; CYP3A4: E2 [Liver_cells] => 2OHE2 [Liver_cells]
   modifier: CYP3A4 [Gonads_cells] (raises the rate)
   rate = Liver_cells * MM_with_Kcat(E2_Liver_cells, CYP3A4, Kcat, km)
   with Kcat = 48, km = 54000
58. Liver: Metabolism, E2 -> 2OHE2; CYP1A2: E2 [Liver_cells] => 2OHE2 [Liver_cells]
   modifier: CYP1A2 [Liver_cells] (raises the rate)
   rate = Liver_cells * MM_with_Kcat(E2_Liver_cells, CYP1A2, Kcat, km)
   with Kcat = 660, km = 20000
59. Liver: Metabolism, 2OHE2 -> 2MeE2; COMT: 2OHE2 [Liver_cells] => 2MeE2 [Liver_cells]
   modifier: COMT [Liver_cells] (raises the rate)
   rate = Liver_cells * MM_with_Kcat(_2OHE2, COMT, Kcat, km)
   with Kcat = 408, km = 108000
60. Liver: Metabolism, E2 -> E23S; SULT2A1: E2 [Liver_cells] => E23S [Liver_cells]
   modifier: SULT2A1 [Skin] (raises the rate)
   rate = Liver_cells * MM_with_Kcat(E2_Liver_cells, SULT2A1, Kcat, km)
   with Kcat = 93.7, km = 14
61. Liver: Metabolism, E2 -> 16aOHE2; CYP3A4: E2 [Liver_cells] => 16aOHE2 [Liver_cells]
   modifier: CYP3A4 [Gonads_cells] (raises the rate)
   rate = Liver_cells * MM_with_Kcat(E2_Liver_cells, CYP3A4, Kcat, km)
   with Kcat = 24, km = 75000
62. Liver: Metabolism, E2 -> 16aOHE2; CYP1A2: E2 [Liver_cells] => 16aOHE2 [Liver_cells]
   modifier: CYP1A2 [Liver_cells] (raises the rate)
   rate = Liver_cells * MM_with_Kcat(E2_Liver_cells, CYP1A2, Kcat, km)
   with Kcat = 42, km = 58000
63. Liver: Metabolism, E1 -> E13G; UGT1A1: E1 [Liver_cells] => E13G [Liver_cells]
   modifier: UGT1A1 [Liver_cells] (raises the rate)
   rate = Liver_cells * MM_with_Kcat(E1, UGT1A1, Kcat, km)
   with Kcat = 15.2, km = 38000
64. Liver: Metabolism, E1 -> E13G; UGT1A3: E1 [Liver_cells] => E13G [Liver_cells]
   modifier: UGT1A3 [Liver_cells] (raises the rate)
   rate = Liver_cells * MM_with_Kcat(E1, UGT1A3, Kcat, km)
   with Kcat = 186.6, km = 77000
65. Liver: Metabolism, E1 -> 4OHE1; CYP3A4: E1 [Liver_cells] => 4OHE1 [Liver_cells]
   modifier: CYP3A4 [Gonads_cells] (raises the rate)
   rate = Liver_cells * MM_with_Kcat(E1, CYP3A4, Kcat, km)
   with Kcat = 30, km = 78000
66. Liver: Metabolism, E1 -> 4OHE1; CYP1A2: E1 [Liver_cells] => 4OHE1 [Liver_cells]
   modifier: CYP1A2 [Liver_cells] (raises the rate)
   rate = Liver_cells * MM_with_Kcat(E1, CYP1A2, Kcat, km)
   with Kcat = 120, km = 17000
67. Liver: Metabolism, 4OHE1 -> 4MeE1; COMT: 4OHE1 [Liver_cells] => 4MeE1 [Liver_cells]
   modifier: COMT [Liver_cells] (raises the rate)
   rate = Liver_cells * MM_with_Kcat(_4OHE1, COMT, Kcat, km)
   with Kcat = 402, km = 53000
68. Liver: Metabolism, E1 -> 2OHE1; CYP3A4: E1 [Liver_cells] => 2OHE1 [Liver_cells]
   modifier: CYP3A4 [Gonads_cells] (raises the rate)
   rate = Liver_cells * MM_with_Kcat(E1, CYP3A4, Kcat, km)
   with Kcat = 42, km = 102000
69. Liver: Metabolism, E1 -> 2OHE1; CYP1A2: E1 [Liver_cells] => 2OHE1 [Liver_cells]
   modifier: CYP1A2 [Liver_cells] (raises the rate)
   rate = Liver_cells * MM_with_Kcat(E1, CYP1A2, Kcat, km)
   with Kcat = 552, km = 19000
70. Liver: Metabolism, 2OHE1 -> 2MeE1; COMT: 2OHE1 [Liver_cells] => 2MeE1 [Liver_cells]
   modifier: COMT [Liver_cells] (raises the rate)
   rate = Liver_cells * MM_with_Kcat(_2OHE1, COMT, Kcat, km)
   with Kcat = 198, km = 7400
71. Liver: Metabolism, E1 -> E13S; SULT1E1: E1 [Liver_cells] => E13S [Liver_cells]
   modifier: SULT1E1 [Liver_cells] (raises the rate)
   rate = Liver_cells * MM_with_Kcat(E1, SULT1E1, Kcat, km)
   with Kcat = 150, km = 6
72. Liver: Metabolism, E1 -> 16aOHE1; CYP3A4: E1 [Liver_cells] => 16aOHE1 [Liver_cells]
   modifier: CYP3A4 [Gonads_cells] (raises the rate)
   rate = Liver_cells * MM_with_Kcat(E1, CYP3A4, Kcat, km)
   with Kcat = 30, km = 64000
73. Liver: Metabolism, E2 -> E1; HSD17B2: E2 [Liver_cells] => E1 [Liver_cells]
   modifier: HSD17B2 [Liver_cells] (raises the rate)
   rate = Liver_cells * MM_with_Kcat(E2_Liver_cells, HSD17B2, Kcat, km)
   with Kcat = 16926, km = 110000
74. Liver: metabolism, E1 -> E2; HSD17B1: E1 [Liver_cells] => E2 [Liver_cells]
   modifier: HSD17B1 [Liver_cells] (raises the rate)
   rate = Liver_cells * MM_with_Kcat(E1, HSD17B1, Kcat, km)
   with Kcat = 5400, km = 70000
75. Liver: Metabolism, E2 -> E1; HSD17B1: E2 [Liver_cells] => E1 [Liver_cells]
   modifier: HSD17B1 [Liver_cells] (raises the rate)
   rate = Liver_cells * MM_with_Kcat(E2_Liver_cells, HSD17B1, Kcat, km)
   with Kcat = 43.4, km = 2000
76. Dose_IV infusion: E2 [Dose_IV] => E2 [Plasma_venous]
   rate = Constant_flux__irreversible(v)
   with v = 0
77. Dose_oral: E2 [Dose_oral] => E2 [Intestine]
   rate = k1 * E2_Dose_oral
   with k1 = 0.025
78. Oral elimination: E2 [Dose_oral] => Faeces [default]
   rate = k1 * E2_Dose_oral
   with k1 = 0.01
79. Counter: default [default] => count [default]
   rate = default * Constant_flux__irreversible(v)
   with v = 1
80. Gonads: ER binding: E2 [Gonads_cells] + ER [Gonads_cells] <=> ER-E2 [Gonads_cells]
   rate = Gonads_cells * (k1 * E2_Gonads_cells * ER_Gonads_cells - k2 * ER_E2_Gonads_cells)
   with k1 = 3600, k2 = 900
81. Gonads: Permeability-limited access: E2 [Gonads_blood] <=> E2 [Gonads_cells]
   rate = k1 * E2_Gonads_blood - k2 * E2_Gonads_cells
   with k1 = 1000, k2 = 100

Rules and equations
- UGT1A1 = 1980 * ModelValue_92
- CYP3A4 = 10219 * ModelValue_92
- Volume_adipose = ModelValue_46 * (1.2 * ModelValue_66 + 0.23 * ModelValue_67 - 10.8 * 0 - 5.4) / 100 / 0.916
- HSD17B1 = 541 * ModelValue_92
- MRP2 = 153 * ModelValue_92
- Volume_heart = 2.718^(2.13 * ln(ModelValue_64) - 2.502) / 1.03
- Volume_Intestine = 2.718^(2.47 * ln(ModelValue_64) - 1.351) / 1.042
- Volume_kidney = 2.718^(1.93 * ln(ModelValue_64) - 2.306) / 1.05
- Volume_liver_cells = 2.718^(1.98 * ln(ModelValue_64) - 0.6786) / 1.03
- Volume_liver_blood = ModelValue_80 * 0.075
- Volume_thymus = 14 * (7.1 - 6.1 * 2.71^((-ModelValue_67) / 11.9)) * (0.14 + 0.86 * 2.71^((-ModelValue_67) / 10.3)) / 1000 / 1.03
- Blood_flow_thymus = ModelValue_87 * 18.5 * 0.55
- Volume_brain = 0.373 * (3.68 - 2.68 * 2.71^((-ModelValue_67) / 0.89)) * 2.71^((-ModelValue_67) / 629) / 1.035
- CYP1A2 = 13878 * ModelValue_92
- Volume_spleen = 2.718^(2.16 * ln(ModelValue_64) - 3.123) / 1.054
- MDR1 = 223 * ModelValue_92
- Volume_pancreas = 2.718^(2.43 * ln(ModelValue_64) - 3.431) / 1.045
- Blood_flow_kidney = ModelValue_78 * 215 * 0.55
- Volume_stomach = 2.718^(2.45 * ln(ModelValue_64) - 3.266) / 1.044
- Weight_Liver = ModelValue_80 * 1.03
- Volume_liver_basolateral_membrane = ModelValue_80 / 1000
- Volume_liver_apical_membrane = ModelValue_80 / 1000
- Volume_lung = 2.718^(2.1 * ln(ModelValue_64) - 2.092) / 1.05
- Volume_skin = 2.71^(1.63 * ModelValue_65 - 1.93) / 1.5
- Blood_flow_skin = ModelValue_84 * 7.7 * 0.55
- SULT1E1 = 2932 * ModelValue_92
- Volume_rest_of_body = 2.718^(1.95 * ln(ModelValue_64) - 0.072) / 1.03
- MRP3 = 362 * ModelValue_92
- Blood_flow_stomach = ModelValue_86 * 25.3 * 0.55
- UGT2B7 = 17959 * ModelValue_92
- Blood_flow_brain = ModelValue_74 * 32.7 * 0.55
- Volume_bone = 2.718^(2.67 * ln(ModelValue_64) + 0.0689) / 1.99
- Volume_gonads = (3.3 + 90 * (1 - 2.71^(-(ModelValue_67 / 16.8)^6.7))) / 1000 / 1.03
- Blood_flow_gonads = ModelValue_75 * 0.8 * 0.55
- Volume_plasma_venous = (2.66 * ModelValue_65 - 0.46) * 0.67 * 0.55 / 1.025
- Volume_plasma_arterial = (2.66 * ModelValue_65 - 0.46) * 0.33 * 0.55 / 1.025
- Volume_muscle = (ModelValue_46 * 0.93 - (ModelValue_70 + ModelValue_71 + ModelValue_72 + ModelValue_73 + ModelValue_74 + ModelValue_75 + ModelValue_76 + ModelValue_77 + ModelValue_78 + ModelValue_80 + ModelValue_81 + ModelValue_82 + ModelValue_83 + ModelValue_84 + ModelValue_85 + ModelValue_86 + ModelValue_87)) / 1.041
- Blood_flow_muscle = ModelValue_88 * 2.4 * 0.55
- Blood_flow_intestine = ModelValue_77 * 59 * 0.55
- Blood_flow_heart = ModelValue_76 * 70.8 * 0.55
- Blood_flow_pancreas = ModelValue_82 * 29.5 * 0.55
- Blood_flow_adipose = ModelValue_70 * 1.4 * 0.55
- Blood_flow_bone = ModelValue_73 * 1.8 * 0.55
- Blood_flow_Rest_of_body = ModelValue_83 * 18.8 * 0.55
- SULT2A1 = 64067 * ModelValue_92
- MRP4 = 100 * ModelValue_92
- UGT1A3 = 2684 * ModelValue_92
- Blood_flow_liver__artery = ModelValue_80 * 16.4 * 0.55
- COMT = 596 * ModelValue_92
- HSD17B2 = 1435 * ModelValue_92
- Blood_flow_spleen = ModelValue_85 * 81.5 * 0.55
- Cardiac_flow = ModelValue_48 + ModelValue_49 + ModelValue_50 + ModelValue_61 + ModelValue_52 + ModelValue_51 + ModelValue_53 + ModelValue_62 + ModelValue_56 + ModelValue_68 + ModelValue_69 + ModelValue_57 + ModelValue_58 + ModelValue_60 + ModelValue_59
- Blood_flow_liver__venous = ModelValue_62 + ModelValue_51 + ModelValue_60 + ModelValue_58 + ModelValue_68
- Blood_flow_lung = ModelValue_47 * 0.55

Functions
- Constant_flux__irreversible(v) = v
- PBPK__blood____tissue(Qt, Ca, Vt) = Qt / Vt * Ca
- PBPK__tissue____blood(Qt, Ct, Kp, BP, Vt) = Qt / Vt * Ct / (Kp / BP)
- PBPK__Heterodimerisation(s1, s2, Kon, s3, koff) = s1 * s2 * Kon - s3 * koff
- MM_with_Kcat(Ct, Ce, Kcat, km) = Ct * Ce * Kcat / (Ct + km)

Parameters
Body_weight__kg (Body weight (kg)) = 60; Blood_plasma_ratio (Blood:plasma ratio) = 1; Height__m (Height (m)) = 1.63; Body_Surface_Area__m_2 (Body Surface Area (m^2)) = 1.64406; Body_Mass_Index__Kg_m_2 (Body Mass Index (Kg/m^2)) = 22.5827; Age__Years (Age (Years)) = 35; Protein_Expression_Factor (Protein Expression Factor) = 1; ModelValue_67 (Initial for Age (Years)) = 35; ModelValue_69 (Initial for Blood flow_Rest-of-body) = 24.2181; ModelValue_48 (Initial for Blood flow_adipose) = 15.0045; ModelValue_49 (Initial for Blood flow_bone) = 1.96419; ModelValue_50 (Initial for Blood flow_brain) = 22.565
ModelValue_61 (Initial for Blood flow_gonads) = 0.0398563; ModelValue_52 (Initial for Blood flow_heart) = 8.76959; ModelValue_51 (Initial for Blood flow_intestine) = 26.9603; ModelValue_53 (Initial for Blood flow_kidney) = 28.8212; ModelValue_62 (Initial for Blood flow_liver (artery)) = 11.689; ModelValue_56 (Initial for Blood flow_muscle) = 30.2455; ModelValue_68 (Initial for Blood flow_pancreas) = 1.6471; ModelValue_57 (Initial for Blood flow_skin) = 5.96221; ModelValue_58 (Initial for Blood flow_spleen) = 5.38017; ModelValue_60 (Initial for Blood flow_stomach) = 1.68395; ModelValue_59 (Initial for Blood flow_thymus) = 0.158404; ModelValue_66 (Initial for Body Mass Index (Kg/m^2)) = 22.5827
ModelValue_65 (Initial for Body Surface Area (m^2)) = 1.64406; ModelValue_46 (Initial for Body weight (kg)) = 60; ModelValue_47 (Initial for Cardiac flow) = 185.109; ModelValue_64 (Initial for Height (m)) = 1.63; ModelValue_92 (Initial for Protein Expression Factor) = 1; ModelValue_77 (Initial for Volume_Intestine) = 0.830826; ModelValue_70 (Initial for Volume_adipose) = 19.4864; ModelValue_73 (Initial for Volume_bone) = 1.98403; ModelValue_74 (Initial for Volume_brain) = 1.25465; ModelValue_75 (Initial for Volume_gonads) = 0.0905825; ModelValue_76 (Initial for Volume_heart) = 0.225208; ModelValue_78 (Initial for Volume_kidney) = 0.243731
ModelValue_80 (Initial for Volume_liver_cells) = 1.29589; ModelValue_81 (Initial for Volume_lung) = 0.328026; ModelValue_88 (Initial for Volume_muscle) = 22.9133; ModelValue_82 (Initial for Volume_pancreas) = 0.101516; ModelValue_71 (Initial for Volume_plasma_arterial) = 0.692921; ModelValue_72 (Initial for Volume_plasma_venous) = 1.40684; ModelValue_83 (Initial for Volume_rest-of-body) = 2.34218; ModelValue_84 (Initial for Volume_skin) = 1.40784; ModelValue_85 (Initial for Volume_spleen) = 0.120026; ModelValue_86 (Initial for Volume_stomach) = 0.121017; ModelValue_87 (Initial for Volume_thymus) = 0.015568

Initial assignments
- Body_Surface_Area__m_2 = 0.007184 * Body_weight__kg^0.425 * (Height__m * 100)^0.725
- Body_Mass_Index__Kg_m_2 = Body_weight__kg / Height__m^2
- ModelValue_67 = Age__Years
- ModelValue_69 = Blood_flow_Rest_of_body
- ModelValue_48 = Blood_flow_adipose
- ModelValue_49 = Blood_flow_bone
- ModelValue_50 = Blood_flow_brain
- ModelValue_61 = Blood_flow_gonads
- ModelValue_52 = Blood_flow_heart
- ModelValue_51 = Blood_flow_intestine
- ModelValue_53 = Blood_flow_kidney
- ModelValue_62 = Blood_flow_liver__artery
- ModelValue_56 = Blood_flow_muscle
- ModelValue_68 = Blood_flow_pancreas
- ModelValue_57 = Blood_flow_skin
- ModelValue_58 = Blood_flow_spleen
- ModelValue_60 = Blood_flow_stomach
- ModelValue_59 = Blood_flow_thymus
- ModelValue_66 = Body_Mass_Index__Kg_m_2
- ModelValue_65 = Body_Surface_Area__m_2
- ModelValue_46 = Body_weight__kg
- ModelValue_47 = Cardiac_flow
- ModelValue_64 = Height__m
- ModelValue_92 = Protein_Expression_Factor
- ModelValue_77 = Volume_Intestine
- ModelValue_70 = Volume_adipose
- ModelValue_73 = Volume_bone
- ModelValue_74 = Volume_brain
- ModelValue_75 = Volume_gonads
- ModelValue_76 = Volume_heart
- ModelValue_78 = Volume_kidney
- ModelValue_80 = Volume_liver_cells
- ModelValue_81 = Volume_lung
- ModelValue_88 = Volume_muscle
- ModelValue_82 = Volume_pancreas
- ModelValue_71 = Volume_plasma_arterial
- ModelValue_72 = Volume_plasma_venous
- ModelValue_83 = Volume_rest_of_body
- ModelValue_84 = Volume_skin
- ModelValue_85 = Volume_spleen
- ModelValue_86 = Volume_stomach
- ModelValue_87 = Volume_thymus

This is E2_combined_v7.2 (BioModels MODEL1711210002).



Using scaling from PhysB model Blood flow in L/hr Compartments in Kg Baseline as ~0.003nM Free E2 in Blood_venous E2 biosynthesis rate constant = 2 E2 biosynthesis species = 1nM CLeh = 5 CLint = metabolic model T:P = 0.286